Ortholog: glutamate dehydrogenase
KEGG ortholog K15371
Symbol: GDH2
EC: 1.4.1.2

Reactions catalysed:
- L-Glutamate + NAD+ + H2O <=> 2-Oxoglutarate + Ammonia + NADH + H+ (R00243)
- L-Glutamate + NAD+ <=> 2-Iminoglutarate + NADH + H+ (R13714)

Pathways:
- Arginine biosynthesis (map00220)
- Alanine, aspartate and glutamate metabolism (map00250)
- Taurine and hypotaurine metabolism (map00430)
- Nitrogen metabolism (map00910)
- Metabolic pathways (map01100)
- Microbial metabolism in diverse environments (map01120)

Functional classification:
- Enzymes > 1. Oxidoreductases > 1.4  Acting on the CH-NH2 group of donors > 1.4.1  With NAD+ or NADP+ as acceptor > 1.4.1.2  glutamate dehydrogenase

Genes in model organisms:
- Saccharomyces cerevisiae (budding yeast): GDH2
- Schizosaccharomyces pombe (fission yeast): gdh2
- Mycobacterium tuberculosis H37Rv: gdh
- Pseudomonas aeruginosa PAO1: gdhB

Cross-references:
- COG: COG2902
- GO: 0004352

References:
- Boles E et al. The role of the NAD-dependent glutamate dehydrogenase in restoring growth on glucose of a Saccharomyces cerevisiae phosphoglucose isomerase mutant. Eur J Biochem 217:469-77 (1993) PMID:7901008
